ModelSEED model template for Gram-negative bacteria, version 7. Each reaction is followed by the functional roles that bring it into a model.

3 H2O + GTP => PPi + Formate + 3 H+ + 2,5-Diamino-6-(5'-phosphoribosylamino)-4-pyrimidineone (rxn00300; conditional)
  requires: GTP cyclohydrolase II (EC 3.5.4.25)
H2O + H+ + 2,5-Diamino-6-(5'-phosphoribosylamino)-4-pyrimidineone => NH3 + 5-Amino-6--5-phosphoribosylaminouracil (rxn02475; conditional)
  requires: Diaminohydroxyphosphoribosylaminopyrimidine deaminase (EC 3.5.4.26)
NADP + 5-Amino-6--5-phosphoribitylaminouracil <=> NADPH + H+ + 5-Amino-6--5-phosphoribosylaminouracil (rxn02474; conditional)
  requires: 5-amino-6-(5-phosphoribosylamino)uracil reductase (EC 1.1.1.193) OR 5-amino-6-(5-phosphoribosylamino)uracil reductase (EC 1.1.1.193), divergent
O2 + 2 Quinol => 2 H2O + 2 Chinone (rxn01699; conditional)
NADH + FMN + 2 H+ => NAD + FMNH2 (rxn03974; conditional)
  requires: FMN reductase (EC 1.5.1.29) OR FMN reductase [NAD(P)H] (EC 1.5.1.39)
ATP + FMN => PPi + FAD (rxn00122; conditional)
  requires: FMN adenylyltransferase (EC 2.7.7.2) OR FMN adenylyltransferase, type 3 archaeal (EC 2.7.7.2)
H2O + FAD <=> AMP + FMN + 2 H+ (rxn00121; conditional)
  requires: FAD pyrophosphatase (EC 3.6.1.18) OR FAD diphosphatase (EC 3.6.1.18)
H2O + FMN => Phosphate + Riboflavin (rxn00391; conditional)
ATP + Riboflavin <=> ADP + FMN + H+ (rxn00392; conditional)
  requires: Riboflavin kinase (EC 2.7.1.26)
NADPH + FMN + 2 H+ => NADP + FMNH2 (rxn03975; conditional)
  requires: FMN reductase (NADPH) (EC 1.5.1.38)
CTP + Riboflavin => FMN + H+ + CDP (rxn14039; conditional)
  requires: CTP-dependent archaeal riboflavin kinase (EC 2.7.1.161)
H2O + 5-Amino-6--5-phosphoribitylaminouracil => Phosphate + 4--1-D-Ribitylamino-5-aminouracil (rxn05039; conditional)
  requires: Uncharacterized putative hydrolase YigB AND 5-Amino-6-(5'-phosphoribitylamino)uracil phosphatase AND Protein ybjI AND Phosphatase YcsE AND 5-amino-6-(5-phospho-D-ribitylamino)uracil phosphatase YbjI
4--1-D-Ribitylamino-5-aminouracil + 3-4-dihydroxy-2-butanone4-phosphate => 2 H2O + Phosphate + H+ + 6-7-Dimethyl-8--1-D-ribityllumazine (rxn03080; conditional)
  requires: 6,7-dimethyl-8-ribityllumazine synthase (EC 2.5.1.78)
H+ + 2 6-7-Dimethyl-8--1-D-ribityllumazine => Riboflavin + 4--1-D-Ribitylamino-5-aminouracil (rxn00048; conditional)
  requires: Riboflavin synthase eubacterial/eukaryotic (EC 2.5.1.9) OR Riboflavin synthase archaeal (EC 2.5.1.9)
H2O + H+ + Riboflavin <=> Ribitol + Lumichrome (rxn01271; conditional)
D-Ribulose5-phosphate => Formate + H+ + 3-4-dihydroxy-2-butanone4-phosphate (rxn05040; conditional)
  requires: 3,4-dihydroxy-2-butanone 4-phosphate synthase (EC 4.1.99.12)
3 H2O + GTP => 2 Phosphate + 2 H+ + 2-Amino-5-formylamino-6-(5-phosphoribosylamino)pyrimidin-4(3H)-one (rxn05058; conditional)
  requires: GTP cyclohydrolase III (EC 3.5.4.29)
H2O + 2-Amino-5-formylamino-6-(5-phosphoribosylamino)pyrimidin-4(3H)-one <=> Formate + 2 H+ + 2,5-Diamino-6-(5'-phosphoribosylamino)-4-pyrimidineone (rxn16215; conditional)
  requires: 2-amino-5-formylamino-6-ribosylaminopyrimidin-4(3H)-one 5'-monophosphate deformylase (EC 3.5.1.102)
NADH + H+ + 2,5-Diamino-6-(5'-phosphoribosylamino)-4-pyrimidineone <=> NAD + 2,5-diamino-6-ribitylamino-4(3H)-pyrimidinone 5'-phosphate (rxn10504; conditional)
  requires: 2,5-diamino-6-ribosylamino-pyrimidinone 5-phosphate reductase (EC 1.1.1.302) homolog OR 2,5-diamino-6-ribosylamino-pyrimidinone 5-phosphate reductase, fungal/archaeal (EC 1.1.1.302) / 2,5-diamino-6-ribitylamino-pyrimidinone 5-phosphate deaminase, fungal (EC 3.5.4.-) OR 2,5-diamino-6-ribosylamino-pyrimidinone 5-phosphate reductase, fungal/archaeal (EC 1.1.1.302)
H2O + H+ + 2,5-diamino-6-ribitylamino-4(3H)-pyrimidinone 5'-phosphate => NH3 + 5-Amino-6--5-phosphoribitylaminouracil (rxn10506; conditional)
  requires: Diaminohydroxyphosphoribosylaminopyrimidine deaminase (EC 3.5.4.26)
NADPH + FAD + 2 H+ <=> NADP + FADH2 (rxn08459; conditional)

The pathway above is Riboflavin metabolism.